# H+ (part 2 of 9)
KEGG compound C00080

Reactions
* (R)-3-Hydroxybutanoyl-CoA + NADP+ <=> Acetoacetyl-CoA + NADPH + H+ (R01977, EC 1.1.1.36)
* D-Galacturonate + NAD+ + H2O <=> D-Galactarate + NADH + H+ (R01981)
* 4-Aminobutyraldehyde + NADP+ + H2O <=> 4-Aminobutanoate + NADPH + H+ (R01986, EC 1.2.1.3)
* Long-chain alcohol + H2O + 2 NAD+ <=> Long-chain carboxylate + 2 NADH + 2 H+ (R01998, EC 1.1.1.192)
* 2 Reduced rubredoxin + NAD+ + H+ <=> 2 Oxidized rubredoxin + NADH (R02000, EC 1.18.1.1, 1.18.1.3)
* 2 Reduced rubredoxin + NADP+ + H+ <=> 2 Oxidized rubredoxin + NADPH (R02002, EC 1.18.1.4)
* Thioredoxin + NADP+ <=> Thioredoxin disulfide + NADPH + H+ (R02016, EC 1.8.1.9)
* O-Acetyl-L-homoserine + Thiosulfate + Thioredoxin + H+ <=> L-Homocysteine + Sulfite + Thioredoxin disulfide + Acetate (R02026)
* 6-Phospho-D-gluconate + NAD+ <=> 6-Phospho-2-dehydro-D-gluconate + NADH + H+ (R02032, EC 1.1.1.43)
* 6-Phospho-D-gluconate + NADP+ <=> 6-Phospho-2-dehydro-D-gluconate + NADPH + H+ (R02034, EC 1.1.1.43)
* Long-chain aldehyde + NAD+ + H2O <=> Long-chain carboxylate + NADH + H+ (R02039, EC 1.2.1.48)
* 3-Hydroxy-2-methylpropanoate + NAD+ <=> 2-Methyl-3-oxopropanoate + NADH + H+ (R02047, EC 1.1.1.31)
* Geranylgeranyl diphosphate + 3 H+ + 3 NADPH <=> Phytyl diphosphate + 3 NADP+ (R02063, EC 1.3.1.83)
* (R)-Mevalonate + CoA + 2 NAD+ <=> (S)-3-Hydroxy-3-methylglutaryl-CoA + 2 NADH + 2 H+ (R02081, EC 1.1.1.88)
* (R)-Mevalonate + CoA + 2 NADP+ <=> (S)-3-Hydroxy-3-methylglutaryl-CoA + 2 NADPH + 2 H+ (R02082, EC 1.1.1.34)
* Xanthine + NAD+ + H2O <=> Urate + NADH + H+ (R02103, EC 1.17.1.4)
* Retinal + NAD+ + H2O <=> Retinoate + NADH + H+ (R02123, EC 1.2.1.36)
* Retinol + NAD+ <=> Retinal + NADH + H+ (R02124, EC 1.1.1.1, 1.1.1.105)
* Thiamine + H2O <=> 4-Amino-5-hydroxymethyl-2-methylpyrimidine + 5-(2-Hydroxyethyl)-4-methylthiazole + H+ (R02133, EC 3.5.99.2)
* Ubiquinol + 2 Ferricytochrome c <=> Ubiquinone + 2 Ferrocytochrome c + 2 H+ (R02161, EC 7.1.1.8)
* Ubiquinol + NAD+ <=> Ubiquinone + NADH + H+ (R02163, EC 1.6.5.9)
* Pyrimidine 5'-nucleotide + H2O <=> Pyrimidine + D-Ribose 5-phosphate + H+ (R02171, EC 3.2.2.10)
* Pyrimidine nucleoside + H2O <=> Pyrimidine + D-Ribose + H+ (R02172, EC 3.2.2.8)
* (-)-Menthol + NADP+ <=> (-)-Menthone + NADPH + H+ (R02177, EC 1.1.1.207)
* (-)-Menthol + Oxygen + NADPH + H+ <=> p-Menthane-3,8-diol + NADP+ + H2O (R02178, EC 1.14.13.46)
* Coniferyl aldehyde + CoA + NADP+ <=> Feruloyl-CoA + NADPH + H+ (R02193, EC 1.2.1.44)
* L-Isoleucine + NAD+ + H2O <=> (S)-3-Methyl-2-oxopentanoic acid + Ammonia + NADH + H+ (R02196, EC 1.4.1.9)
* L-Pipecolate + NAD+ <=> Delta1-Piperideine-2-carboxylate + NADH + H+ (R02201, EC 1.5.1.1)
* L-Pipecolate + NADP+ <=> Delta1-Piperideine-2-carboxylate + NADPH + H+ (R02203, EC 1.5.1.1, 1.5.1.21)
* 20alpha-Hydroxy-4-pregnen-3-one + NAD+ <=> Progesterone + NADH + H+ (R02207, EC 1.1.1.149)
* 5alpha-Pregnane-3,20-dione + NADP+ <=> Progesterone + NADPH + H+ (R02208, EC 1.3.1.22)
* 20alpha-Hydroxy-4-pregnen-3-one + NADP+ <=> Progesterone + NADPH + H+ (R02209, EC 1.1.1.149)
* Progesterone + Oxygen + NADPH + H+ <=> Testosterone acetate + NADP+ + H2O (R02210, EC 1.14.13.54)
* Pregnenolone + NAD+ <=> Progesterone + NADH + H+ (R02216, EC 1.1.1.145, 5.3.3.1)
* Progesterone + 2 Reduced ferredoxin + Oxygen + 2 H+ <=> 11beta-Hydroxyprogesterone + 2 Oxidized ferredoxin + H2O (R02218, EC 1.14.15.4)
* Progesterone + NADPH + H+ <=> 5beta-Pregnane-3,20-dione + NADP+ (R02219, EC 1.3.1.3, 1.3.99.6)
* Sinapoyl aldehyde + CoA + NADP+ <=> Sinapoyl-CoA + NADPH + H+ (R02220, EC 1.2.1.44)
* Stearoyl-CoA + 2 Ferrocytochrome b5 + Oxygen + 2 H+ <=> Oleoyl-CoA + 2 Ferricytochrome b5 + 2 H2O (R02222, EC 1.14.19.1)
* Stearoyl-CoA + Malonyl-CoA + 2 NADPH + 2 H+ <=> Eicosanoyl-CoA + CO2 + 2 NADP+ + CoA + H2O (R02224)
* Cyclohexanone + NADH + H+ <=> Cyclohexanol + NAD+ (R02229, EC 1.1.1.163, 1.1.1.245)
* Cyclohexanone + Oxygen + NADPH + H+ <=> epsilon-Caprolactone + NADP+ + H2O (R02231, EC 1.14.13.22)
* Dihydrofolate + NAD+ <=> Folate + NADH + H+ (R02235, EC 1.5.1.3)
* Dihydrofolate + NADP+ <=> Folate + NADPH + H+ (R02236, EC 1.5.1.3)
* (R)-Mevalonate + NAD+ <=> Mevaldate + NADH + H+ (R02246, EC 1.1.1.1)
* (R)-Mevalonate + NADP+ <=> Mevaldate + NADPH + H+ (R02247, EC 1.1.1.2)
* Phenylpropanoate + NAD+ <=> trans-Cinnamate + NADH + H+ (R02252, EC 1.3.1.31)
* trans-Cinnamate + Oxygen + NADPH + H+ <=> trans-2-Hydroxycinnamate + NADP+ + H2O (R02254, EC 1.14.13.14)
* Propane-1,2-diol + NAD+ <=> (S)-Lactaldehyde + NADH + H+ (R02257, EC 1.1.1.77)
* (S)-Propane-1,2-diol + NAD+ <=> (S)-Lactaldehyde + NADH + H+ (R02258, EC 1.1.1.77)
* Propane-1,2-diol + NADP+ <=> (S)-Lactaldehyde + NADPH + H+ (R02259, EC 1.1.1.55)
* (S)-Lactaldehyde + NADP+ <=> Methylglyoxal + NADPH + H+ (R02260, EC 1.1.1.283, 1.2.1.49)
* Prostaglandin H2 + NADPH + H+ <=> Prostaglandin F2alpha + NADP+ (R02264, EC 1.1.1.-)
* Alkane + 2 Reduced rubredoxin + Oxygen + 2 H+ <=> 2 Oxidized rubredoxin + Primary alcohol + H2O (R02281, EC 1.14.15.3)
* 5-Methyltetrahydrofolate + Co(I) corrinoid protein + H+ <=> Methyl-Co(III) corrinoid protein + Tetrahydrofolate (R02289, EC 2.1.1.258, 2.1.1.378)
* L-Aspartate 4-semialdehyde + Orthophosphate + NADP+ <=> 4-Phospho-L-aspartate + NADPH + H+ (R02291, EC 1.2.1.11)
* Nicotinate D-ribonucleoside + Orthophosphate <=> Nicotinate + alpha-D-Ribose 1-phosphate + H+ (R02295, EC 2.4.2.1)
* Pyrimidine nucleoside + Orthophosphate <=> Pyrimidine + alpha-D-Ribose 1-phosphate + H+ (R02298, EC 2.4.2.2)
* ATP + Folinic acid + H+ <=> ADP + Orthophosphate + 5,10-Methenyltetrahydrofolate (R02301, EC 6.3.3.2)
* 5-Formiminotetrahydrofolate + H+ <=> 5,10-Methenyltetrahydrofolate + Ammonia (R02302, EC 4.3.1.4)
* N6-(L-1,3-Dicarboxypropyl)-L-lysine + NAD+ + H2O <=> L-Glutamate + L-2-Aminoadipate 6-semialdehyde + NADH + H+ (R02313, EC 1.5.1.9)
* N6-(L-1,3-Dicarboxypropyl)-L-lysine + NADP+ + H2O <=> L-Glutamate + L-2-Aminoadipate 6-semialdehyde + NADPH + H+ (R02315, EC 1.5.1.10)
* Indole + Oxygen + NADPH + H+ <=> Indoxyl + H2O + NADP+ (R02339, EC 1.14.16.-)
* Acetoin + NAD+ <=> Diacetyl + NADH + H+ (R02343)
* (S,S)-Butane-2,3-diol + NAD+ <=> Acetoin + NADH + H+ (R02344)
* Estradiol-17alpha + NAD+ <=> Estrone + NADH + H+ (R02347, EC 1.1.1.148)
* Estradiol-17alpha + NADP+ <=> Estrone + NADPH + H+ (R02349, EC 1.1.1.148)
* Estradiol-17beta + NAD+ <=> Estrone + NADH + H+ (R02352, EC 1.1.1.51, 1.1.1.62)
* Estradiol-17beta + NADP+ <=> Estrone + NADPH + H+ (R02353, EC 1.1.1.51, 1.1.1.62)
* Estrone + H+ + Oxygen + NADH <=> 2-Hydroxyestrone + NAD+ + H2O (R02354, EC 1.14.14.1)
* Estrone + H+ + Oxygen + NADPH <=> 2-Hydroxyestrone + NADP+ + H2O (R02355, EC 1.14.14.1)
* Estrone + H+ + Oxygen + NADPH <=> 16alpha-Hydroxyestrone + NADP+ + H2O (R02356, EC 1.14.14.1, 1.14.14.-)
* 2 Quinone + NADPH + H+ <=> 2 Semiquinone + NADP+ (R02364, EC 1.6.5.5)
* Propane-1-ol + NAD+ <=> Propanal + NADH + H+ (R02377, EC 1.1.1.202)
* Tyramine + Oxygen + NADH + H+ <=> Dopamine + NAD+ + H2O (R02383, EC 1.14.18.1, 1.14.13.-)
* Bilirubin + NAD+ <=> Biliverdin + NADH + H+ (R02391, EC 1.3.1.24)
* Bilirubin + NADP+ <=> Biliverdin + NADPH + H+ (R02393, EC 1.3.1.24)
* Carnitine + NAD+ <=> 3-Dehydrocarnitine + NADH + H+ (R02395, EC 1.1.1.108)
* 5-Oxopentanoate + NAD+ + H2O <=> Glutarate + NADH + H+ (R02401, EC 1.2.1.20)
* Shikimate + NADP+ <=> 3-Dehydroshikimate + NADPH + H+ (R02413, EC 1.1.1.25, 1.1.1.282)
* Questin hydroquinone + NADP+ <=> Questin + NADPH + H+ (R02417, EC 1.1.1.443)
* L-Cysteate + NADH + H+ <=> 3-Sulfino-L-alanine + H2O + NAD+ (R02434)
* L-Arabitol + NAD+ <=> L-Ribulose + NADH + H+ (R02441, EC 1.1.1.13)
* Benzoyl-CoA + Oxygen + NADPH + H+ <=> 3-Hydroxybenzoyl-CoA + NADP+ + H2O (R02449, EC 1.14.13.58)
* alpha-Oxo-benzeneacetic acid + CoA + NAD+ <=> Benzoyl-CoA + CO2 + NADH + H+ (R02450, EC 1.2.1.58)
* D-Mannonate + NAD+ <=> D-Fructuronate + NADH + H+ (R02454, EC 1.1.1.57)
* D-Mannonate + NAD+ <=> D-Mannuronate + NADH + H+ (R02455, EC 1.1.1.131)
* D-Mannonate + NADP+ <=> D-Mannuronate + NADPH + H+ (R02456, EC 1.1.1.131)
* 1-Hexadecanol + NAD+ <=> Hexadecanal + NADH + H+ (R02462, EC 1.1.1.164, 1.1.1.192)
* Hexadecanal + NADP+ <=> Hexadecenal + NADPH + H+ (R02463, EC 1.3.1.27)
* (R)-Pantoate + NAD+ <=> (R)-4-Dehydropantoate + NADH + H+ (R02471, EC 1.1.1.106)
* (R)-Pantoate + NADP+ <=> 2-Dehydropantoate + NADPH + H+ (R02472, EC 1.1.1.169)
* Androsterone + NAD+ <=> 5alpha-Androstane-3,17-dione + NADH + H+ (R02476, EC 1.1.1.209, 1.1.1.213)
* Androsterone + NADP+ <=> 5alpha-Androstane-3,17-dione + NADPH + H+ (R02477, EC 1.1.1.209, 1.1.1.213)
* 2 Nitric oxide + NADH + H+ <=> Nitrous oxide + NAD+ + H2O (R02492, EC 1.7.1.14)
* Dihydrotestosterone + NADP+ <=> Testosterone + NADPH + H+ (R02497, EC 1.3.1.22)
* 5beta-Dihydrotestosterone + NADP+ <=> Testosterone + NADPH + H+ (R02498, EC 1.3.1.3)
* Testosterone + H+ + NADH <=> Androstenediol + NAD+ (R02499, EC 1.1.1.145, 5.3.3.1)
* Cinnamaldehyde + CoA + NADP+ <=> Cinnamoyl-CoA + NADPH + H+ (R02506, EC 1.2.1.44)
* 4-Hydroxyphenylacetate + Oxygen + NADH + H+ <=> Homogentisate + NAD+ + H2O (R02514, EC 1.14.13.18)
* 3-Hydroxyphenylacetate + Oxygen + NADH + H+ <=> Homogentisate + NAD+ + H2O (R02515, EC 1.14.13.63)
* 4-Hydroxyphenylacetate + Oxygen + NADPH + H+ <=> Homogentisate + NADP+ + H2O (R02516, EC 1.14.13.18)
* 3-Hydroxyphenylacetate + Oxygen + NADPH + H+ <=> Homogentisate + NADP+ + H2O (R02517, EC 1.14.13.63)
* Homogentisate + Oxygen + NADPH <=> Gentisate aldehyde + CO2 + NADP+ + H+ + H2O (R02518, EC 4.1.1.-)
* (R)-Lactaldehyde + NAD+ <=> Methylglyoxal + NADH + H+ (R02527, EC 1.1.1.78, 1.1.1.79)
* Methylglyoxal + NADPH + H+ <=> Hydroxyacetone + NADP+ (R02528, EC 1.1.1.-)
* Lactaldehyde + NAD+ <=> Methylglyoxal + NADH + H+ (R02531, EC 1.1.1.21)
* Phenylacetaldehyde + NAD+ + H2O <=> Phenylacetic acid + NADH + H+ (R02536, EC 1.2.1.39, 1.2.1.5)
* Phenylacetaldehyde + NADP+ + H2O <=> Phenylacetic acid + NADPH + H+ (R02537, EC 1.2.1.5)
* meso-Tartaric acid + NAD+ <=> Dihydroxyfumarate + NADH + H+ (R02544, EC 1.3.1.7)
* meso-Tartaric acid + NAD+ <=> 2-Hydroxy-3-oxosuccinate + NADH + H+ (R02545, EC 1.1.1.93)
* (+)-Neomenthol + NADP+ <=> (-)-Menthone + NADPH + H+ (R02548, EC 1.1.1.208)
* 4-Aminobutyraldehyde + NAD+ + H2O <=> 4-Aminobutanoate + NADH + H+ (R02549, EC 1.2.1.19, 1.2.1.3)
* Benzyl alcohol + 2 Oxidized ferredoxin + H2O <=> Toluene + Oxygen + 2 Reduced ferredoxin + 2 H+ (R02550, EC 1.14.15.26, 1.14.13.-)
* Cyclopentanol + NAD+ <=> Cyclopentanone + NADH + H+ (R02553, EC 1.1.1.163)
* Cyclopentanone + Oxygen + NADPH + H+ <=> 5-Valerolactone + NADP+ + H2O (R02554, EC 1.14.13.16)
* D-Altronate + NAD+ <=> D-Tagaturonate + NADH + H+ (R02555, EC 1.1.1.58)
* Trimethylamine + 2 Ferricytochrome c + H2O <=> Trimethylamine N-oxide + 2 Ferrocytochrome c + 2 H+ (R02560, EC 1.7.2.3)
* 4-Aminobenzoate + Oxygen + NADH + H+ <=> 4-Hydroxyaniline + CO2 + NAD+ + H2O (R02561, EC 1.14.13.27)
* 4-Aminobenzoate + Oxygen + NADPH + H+ <=> 4-Hydroxyaniline + CO2 + NADP+ + H2O (R02562, EC 1.14.13.27)
* Betaine aldehyde + NAD+ + H2O <=> Betaine + NADH + 2 H+ (R02565, EC 1.2.1.8)
* Betaine aldehyde + NADP+ + H2O <=> Betaine + NADPH + 2 H+ (R02566, EC 1.2.1.8)
* Propane-1,2-diol + NADP+ <=> Lactaldehyde + NADPH + H+ (R02577, EC 1.1.1.21)
* Prostaglandin E2 + NAD+ <=> (5Z,13E)-11alpha-Hydroxy-9,15-dioxoprost-5,13-dienoate + NADH + H+ (R02580, EC 1.1.1.141)
* Prostaglandin F2alpha + NADP+ <=> Prostaglandin E2 + NADPH + H+ (R02581, EC 1.1.1.184, 1.1.1.189)
* 3-Hydroxybenzoate + Oxygen + NADH + H+ <=> 2,5-Dihydroxybenzoate + NAD+ + H2O (R02589, EC 1.14.13.24)
* Coniferyl alcohol + NADP+ <=> Coniferyl aldehyde + NADPH + H+ (R02593, EC 1.1.1.194, 1.1.1.195)
* Sulfoacetaldehyde + NADPH + H+ <=> 2-Hydroxyethanesulfonate + NADP+ (R02600, EC 1.1.1.313)
* 5beta-Cholestan-3-one + NADP+ <=> Cholest-4-en-3-one + NADPH + H+ (R02609, EC 1.3.1.3)
* 5alpha-Cholestan-3-one + NADP+ <=> Cholest-4-en-3-one + NADPH + H+ (R02610, EC 1.3.1.22)
* Phenylethyl alcohol + NAD+ <=> Phenylacetaldehyde + NADH + H+ (R02611, EC 1.1.1.90)
* 3-Sulfino-L-alanine + NAD+ + H2O <=> 3-Sulfinylpyruvate + Ammonia + NADH + H+ (R02618, EC 1.4.1.-)
* Long-chain aldehyde + CoA + NADP+ <=> Long-chain acyl-CoA + NADPH + H+ (R02620, EC 1.2.1.50, 1.2.1.-)
* 3-Dehydro-L-gulonate + NAD+ <=> (4R,5S)-4,5,6-Trihydroxy-2,3-dioxohexanoate + NADH + H+ (R02637, EC 1.1.1.130)
* 3-Dehydro-L-gulonate + NADP+ <=> (4R,5S)-4,5,6-Trihydroxy-2,3-dioxohexanoate + NADPH + H+ (R02639, EC 1.1.1.130)
* L-Gulonate + NAD+ <=> 3-Dehydro-L-gulonate + NADH + H+ (R02640, EC 1.1.1.45)
* N-Acyl-D-mannosamine + NAD+ <=> N-Acyl-D-mannosaminolactone + NADH + H+ (R02651, EC 1.1.1.233)
* Gentisate aldehyde + NAD+ + H2O <=> 2,5-Dihydroxybenzoate + NADH + H+ (R02655, EC 1.2.1.29)
* 2 3-Hydroxyanthranilate + 4 Oxygen <=> Cinnavalininate + 2 Superoxide + 2 Hydrogen peroxide + 2 H+ (R02670, EC 1.11.1.21, 1.11.1.6)
* 4-Cresol + 4 Oxidized azurin + H2O <=> 4-Hydroxybenzaldehyde + 4 Reduced azurin + 4 H+ (R02675, EC 1.17.9.1)
* Indole-3-acetaldehyde + NAD+ + H2O <=> Indole-3-acetate + NADH + H+ (R02678, EC 1.2.1.3)
* Indole-3-ethanol + NAD+ <=> Indole-3-acetaldehyde + NADH + H+ (R02679, EC 1.1.1.190)
* Indole-3-ethanol + NADP+ <=> Indole-3-acetaldehyde + NADPH + H+ (R02680, EC 1.1.1.191)
* Prostaglandin F2alpha + NAD+ <=> 15-Keto-prostaglandin F2alpha + NADH + H+ (R02683, EC 1.1.1.141, 1.1.1.196)
* Prostaglandin F2alpha + NADP+ <=> Prostaglandin D2 + NADPH + H+ (R02684, EC 1.1.1.188)
* 4-Hydroxyphenylacetaldehyde + NAD+ + H2O <=> 4-Hydroxyphenylacetate + NADH + H+ (R02695, EC 1.2.1.29, 1.2.1.39)
* 4-Hydroxyphenylacetaldehyde + NADP+ + H2O <=> 4-Hydroxyphenylacetate + NADPH + H+ (R02697, EC 1.2.1.5)
* 4-Hydroxyphenylacetate + Oxygen + NADH + H+ <=> 3,4-Dihydroxyphenylacetate + NAD+ + H2O (R02698, EC 1.14.14.9)
* D-Mannitol 1-phosphate + NAD+ <=> beta-D-Fructose 6-phosphate + NADH + H+ (R02703, EC 1.1.1.17)
* Cholesterol + Oxygen + 2 Reduced adrenal ferredoxin + 2 H+ <=> 22(R)-Hydroxycholesterol + H2O + 2 Oxidized adrenal ferredoxin (R02723, EC 1.14.15.6)
* Cholesterol + 3 Oxygen + 6 H+ + 6 Reduced adrenal ferredoxin <=> 4-Methylpentanal + Pregnenolone + 4 H2O + 6 Oxidized adrenal ferredoxin (R02724, EC 1.14.15.6)
* 2 Reduced adrenal ferredoxin + Androstenedione + Oxygen + 2 H+ <=> 11beta-Hydroxyandrost-4-ene-3,17-dione + 2 Oxidized adrenal ferredoxin + H2O (R02725, EC 1.14.15.4)
* 2 Reduced adrenal ferredoxin + Steroid + Oxygen + 2 H+ <=> 11beta-Hydroxysteroid + 2 Oxidized adrenal ferredoxin + H2O (R02726, EC 1.14.15.4)
* beta-D-Glucose 6-phosphate + NADP+ <=> D-Glucono-1,5-lactone 6-phosphate + NADPH + H+ (R02736, EC 1.1.1.363, 1.1.1.49)
* 2 gamma-L-Glutamyl-L-cysteine + NADP+ <=> Bis-gamma-glutamylcystine + NADPH + H+ (R02742, EC 1.8.1.13)
* meso-2,6-Diaminoheptanedioate + NADP+ + H2O <=> L-2-Amino-6-oxoheptanedioate + Ammonia + NADPH + H+ (R02755, EC 1.4.1.16)
* 1-Acyl-sn-glycerol 3-phosphate + NADP+ <=> Acylglycerone phosphate + NADPH + H+ (R02756, EC 1.1.1.101)
* 2-Hydroxymuconate semialdehyde + NAD+ + H2O <=> 2-Hydroxymuconate + NADH + H+ (R02762, EC 1.2.1.85)
* (3R)-3-Hydroxyacyl-[acyl-carrier protein] + NAD+ <=> 3-Oxoacyl-[acyl-carrier protein] + NADH + H+ (R02766, EC 1.1.1.212)
* (3R)-3-Hydroxyacyl-[acyl-carrier protein] + NADP+ <=> 3-Oxoacyl-[acyl-carrier protein] + NADPH + H+ (R02767, EC 1.1.1.100, 1.1.1.-)
* dTDP-6-deoxy-beta-L-talose + NADP+ <=> dTDP-4-dehydro-beta-L-rhamnose + NADPH + H+ (R02776, EC 1.1.1.134, 1.1.1.344)
* dTDP-L-rhamnose + NADP+ <=> dTDP-4-dehydro-beta-L-rhamnose + NADPH + H+ (R02777, EC 1.1.1.133)
* Cholic acid + NAD+ <=> 7-Oxodeoxycholate + NADH + H+ (R02792, EC 1.1.1.159)
* Cholic acid + NADP+ <=> 3alpha,7alpha-Dihydroxy-12-oxo-5beta-cholanate + NADPH + H+ (R02793, EC 1.1.1.176)
* 11-epi-Prostaglandin F2alpha + NADP+ <=> Prostaglandin D2 + H+ + NADPH (R02799, EC 1.1.1.188)
* Prostaglandin D2 + NADP+ <=> (5Z,13E)-9alpha-Hydroxy-11,15-dioxoprosta-5,13-dienoate + NADPH + H+ (R02800, EC 1.1.1.196)
* Nitrogen + 2 e- + 2 H+ <=> Diimine (R02802, EC 1.18.6.1)
* Nitrogen + 2 Ferricytochrome c + H2O <=> Nitrous oxide + 2 Ferrocytochrome c + 2 H+ (R02804, EC 1.7.2.4)
* Hg + NADP+ + H+ <=> Mercury(2+) + NADPH (R02807, EC 1.16.1.1)
* 2 Iodide + Hydrogen peroxide + 2 H+ <=> Iodine + 2 H2O (R02810, EC 1.11.1.8)
* Alditol + NAD+ <=> Aldose + NADH + H+ (R02819, EC 1.1.1.21)
* Alditol + NADP+ <=> Aldose + NADPH + H+ (R02820, EC 1.1.1.21)
* Alkene + Oxygen + NADH + H+ <=> Epoxide + NAD+ + H2O (R02823, EC 1.14.13.25)
* Orcinol + Oxygen + NADH + H+ <=> 2,3,5-Trihydroxytoluene + NAD+ + H2O (R02830, EC 1.14.13.6)
* Tropine + NADP+ <=> Tropinone + NADPH + H+ (R02832, EC 1.1.1.206)
* Cortisol + NAD+ <=> Cortisone + NADH + H+ (R02834, EC 1.1.1.-)
* Cortisol + NADP+ <=> Cortisone + NADPH + H+ (R02836, EC 1.1.1.146)
* Cortisol + H+ + NADH <=> 11beta,17alpha,21-Trihydroxypregnenolone + NAD+ (R02840, EC 1.1.1.145, 5.3.3.1)
* Dihydrocortisol + NADP+ <=> Cortisol + NADPH + H+ (R02841, EC 1.3.1.3)
* 11-Deoxycortisol + 2 Reduced ferredoxin + Oxygen + 2 H+ <=> Cortisol + 2 Oxidized ferredoxin + H2O (R02843, EC 1.14.15.4)
* D-Aldose + NAD+ <=> D-Aldonolactone + NADH + H+ (R02847, EC 1.1.1.121)
* (R)-Acetoin + NAD+ <=> Diacetyl + NADH + H+ (R02855, EC 1.1.1.303)
* (R)-Acetoin + NADP+ <=> Diacetyl + NADPH + H+ (R02856)
* Nicotine + CO2 + H+ <=> 1-Methylpyrrolinium + Nicotinate (R02861)
* Siroheme + 2 H+ <=> Fe2+ + Sirohydrochlorin (R02864, EC 4.99.1.4)
* Presqualene diphosphate + NADPH + H+ <=> Diphosphate + Squalene + NADP+ (R02872, EC 1.3.1.96, 2.5.1.21)
* 1-Octanol + NAD+ <=> Octanal + NADH + H+ (R02878, EC 1.1.1.1, 1.1.1.73)
* Octane + 2 Reduced rubredoxin + Oxygen + 2 H+ <=> 1-Octanol + 2 Oxidized rubredoxin + H2O (R02879, EC 1.14.15.3)
* (S)-Canadine + 2 Oxygen + H+ <=> Berberine + 2 Hydrogen peroxide (R02880, EC 1.3.3.8)
* 4,5alpha-Dihydrocortisone + NADP+ <=> Cortisone + NADPH + H+ (R02892, EC 1.3.1.22)
* 17alpha,21-Dihydroxy-5beta-pregnane-3,11,20-trione + NADP+ <=> Cortisone + NADPH + H+ (R02893, EC 1.3.1.3)
* D-Iditol + NAD+ <=> D-Sorbose + NADH + H+ (R02896, EC 1.1.1.15)
* Scytalone + NADP+ <=> 1,3,6,8-Naphthalenetetrol + NADPH + H+ (R02906, EC 1.1.1.252)
* Medicarpin + NADP+ + H2O <=> (-)-Vestitone + NADPH + H+ (R02915)
* Galactitol + NAD+ <=> D-Tagatose + NADH + H+ (R02928, EC 1.1.1.16)
* (S)-Ureidoglycolate + NAD+ <=> Oxalureate + NADH + H+ (R02935, EC 1.1.1.154, 1.1.1.350)
* (S)-Ureidoglycolate + NADP+ <=> Oxalureate + NADPH + H+ (R02936, EC 1.1.1.154)
* 2-Propynal + NAD+ + H2O <=> Propynoate + NADH + H+ (R02940, EC 1.2.1.3)
* Salicylaldehyde + NAD+ + H2O <=> Salicylate + NADH + H+ (R02941, EC 1.2.1.65, 1.2.1.-)
* (+)-Borneol + NAD+ <=> (+)-Camphor + NADH + H+ (R02944, EC 1.1.1.198)
* (-)-Borneol + NAD+ <=> (-)-Camphor + NADH + H+ (R02945, EC 1.1.1.227)
* (R,R)-Butane-2,3-diol + NAD+ <=> (R)-Acetoin + NADH + H+ (R02946, EC 1.1.1.4)
* Dihydrobiochanin A + NADP+ <=> Biochanin A + NADPH + H+ (R02954, EC 1.3.1.46)
* D-Glucuronolactone + NAD+ + 2 H2O <=> D-Glucarate + NADH + H+ (R02957, EC 1.2.1.3)
* Menaquinone + H+ + NADH <=> Menaquinol + NAD+ (R02964, EC 1.6.5.2)
* Naphthalene + Oxygen + NADH + H+ <=> cis-1,2-Dihydronaphthalene-1,2-diol + NAD+ (R02968, EC 1.14.12.12)
* Hydroxymalonate + NAD+ <=> Oxomalonate + NADH + H+ (R02969, EC 1.1.1.167)
* 7,8-Dihydrobiopterin + NADP+ <=> Sepiapterin + NADPH + H+ (R02975, EC 1.1.1.153, 1.1.1.184)
* Sphinganine + NADP+ <=> 3-Dehydrosphinganine + NADPH + H+ (R02978, EC 1.1.1.102)
* dTDP-glucose + 2 NADP+ + H2O <=> dTDP-D-glucuronate + 2 NADPH + 2 H+ (R02983, EC 1.1.1.-)
* 3-Oxoadipate + NAD+ <=> 2-Maleylacetate + NADH + H+ (R02988, EC 1.3.1.32)
* 3-Oxoadipate + NADP+ <=> 2-Maleylacetate + NADPH + H+ (R02989, EC 1.3.1.32)
* 6-endo-Hydroxycineole + NAD+ <=> 6-Oxocineole + NADH + H+ (R02994, EC 1.1.1.241)
* 6-Oxocineole + Oxygen + NADPH + H+ <=> 1,6,6-Trimethyl-2,7-dioxabicyclo[3.2.2]nonan-3-one + NADP+ + H2O (R02995, EC 1.14.13.51)
* L-Histidinol + NAD+ <=> L-Histidinal + NADH + H+ (R03012, EC 1.1.1.23)
* Formylmethanofuran + 2 Oxidized ferredoxin + H2O <=> Methanofuran + 2 Reduced ferredoxin + CO2 + 2 H+ (R03015, EC 1.2.7.12)
* (R)-2-Hydroxystearate + NAD+ <=> 2-Oxooctadecanoic acid + NADH + H+ (R03021, EC 1.1.1.98)
* (S)-2-Hydroxystearate + NAD+ <=> 2-Oxooctadecanoic acid + NADH + H+ (R03022, EC 1.1.1.99)
* 4-Nitrophenol + Oxygen + NADH + H+ <=> 4-Nitrocatechol + NAD+ + H2O (R03023, EC 1.14.13.29)
* Pregnan-21-ol + NAD+ <=> Pregnan-21-al + NADH + H+ (R03043, EC 1.1.1.150)
* Pregnan-21-al + NADPH + H+ <=> Pregnan-21-ol + NADP+ (R03044, EC 1.1.1.151)
* 11-cis-Retinol + NAD+ <=> 11-cis-Retinal + NADH + H+ (R03048, EC 1.1.1.315, 1.1.1.-)
* 2-Acetolactate + NADPH + H+ <=> 2,3-Dihydroxy-3-methylbutanoate + NADP+ (R03051, EC 1.1.1.86)
* Cinnamaldehyde + NADPH + H+ <=> Cinnamyl alcohol + NADP+ (R03054, EC 1.1.1.195)
* (R)-Propane-1,2-diol + NAD+ <=> (R)-Lactaldehyde + NADH + H+ (R03080, EC 1.1.1.77)
* (R)-Lactaldehyde + Glutathione + NAD+ <=> (R)-S-Lactoylglutathione + NADH + H+ (R03082)
* Estradiol-17beta + H+ + Oxygen + NADH <=> 2-Hydroxyestradiol + NAD+ + H2O (R03088, EC 1.14.14.1)
* Estradiol-17beta + H+ + Oxygen + NADPH <=> Estriol + NADP+ + H2O (R03089, EC 1.14.14.1)
* Estradiol-17beta + H+ + Oxygen + NADPH <=> 2-Hydroxyestradiol + NADP+ + H2O (R03090, EC 1.14.14.1)
* L-2-Aminoadipate 6-semialdehyde + NAD+ + H2O <=> L-2-Aminoadipate + NADH + H+ (R03102, EC 1.2.1.31)
* L-2-Aminoadipate 6-semialdehyde + NADP+ + H2O <=> L-2-Aminoadipate + NADPH + H+ (R03103, EC 1.2.1.31)
* 3-Mercaptolactate + NAD+ <=> Mercaptopyruvate + NADH + H+ (R03104, EC 1.1.1.27)
* (-)-trans-Carveol + NADP+ <=> (-)-Carvone + NADPH + H+ (R03114, EC 1.1.1.243)
* Propane-1,3-diol + NAD+ <=> 3-Hydroxypropanal + NADH + H+ (R03119, EC 1.1.1.202)
* cis-3,4-Leucopelargonidin + NADP+ <=> Dihydrokaempferol + NADPH + H+ (R03123, EC 1.1.1.219)
* Polyvinyl alcohol + Ferricytochrome c <=> Oxidized polyvinyl alcohol + Ferrocytochrome c + H+ (R03136, EC 1.1.2.6)
* Formate + 2 Ferricytochrome b1 <=> CO2 + 2 Ferrocytochrome b1 + 2 H+ (R03146, EC 1.2.2.1)
* Ferricytochrome b5 + Ascorbate <=> Monodehydroascorbate + Ferrocytochrome b5 + H+ (R03147)
* (R)-Pantolactone + NADP+ <=> Dihydro-4,4-dimethyl-2,3-furandione + NADPH + H+ (R03155, EC 1.1.1.168, 1.1.1.214)
* 2-Methylbutanoyl-CoA + Electron-transferring flavoprotein <=> 2-Methylbut-2-enoyl-CoA + Reduced electron-transferring flavoprotein + H+ (R03169, EC 1.3.8.5)
* (S)-3-Methyl-2-oxopentanoic acid + CoA + NAD+ <=> (S)-2-Methylbutanoyl-CoA + CO2 + NADH + H+ (R03171, EC 1.2.1.25)
* 3beta-Hydroxy-Delta5-steroid + NAD+ <=> 3-Oxo-Delta5-steroid + NADH + H+ (R03176, EC 1.1.1.145)
* 4-Guanidinobutanal + NAD+ + H2O <=> 4-Guanidinobutanoate + NADH + H+ (R03177, EC 1.2.1.54)
* L-Gulono-1,4-lactone + NADP+ <=> D-Glucuronolactone + NADPH + H+ (R03183, EC 1.1.1.20)
* UDP-N-acetylmuramate + NAD+ <=> UDP-N-acetyl-3-(1-carboxyvinyl)-D-glucosamine + NADH + H+ (R03191, EC 1.3.1.98)
* UDP-N-acetylmuramate + NADP+ <=> UDP-N-acetyl-3-(1-carboxyvinyl)-D-glucosamine + NADPH + H+ (R03192, EC 1.3.1.98)
* Uroporphyrinogen III + Acceptor <=> Uroporphyrin III + 6 H+ + Reduced acceptor (R03195)
* (R)-4-Dehydropantoate + NAD+ + H2O <=> (R)-3,3-Dimethylmalate + NADH + H+ (R03198, EC 1.2.1.33)
* 11beta-Hydroxysteroid + NADP+ <=> 11-Oxosteroid + NADPH + H+ (R03203, EC 1.1.1.146)
* Formate + 2 Ferricytochrome c-553 <=> CO2 + 2 Ferrocytochrome c-553 + H+ (R03215, EC 1.17.2.3)
* 16alpha-Hydroxysteroid + NAD+ <=> 16-Oxosteroid + NADH + H+ (R03226, EC 1.1.1.147)
* 16alpha-Hydroxysteroid + NADP+ <=> 16-Oxosteroid + NADPH + H+ (R03227, EC 1.1.1.147)
* Sorbitol 6-phosphate + NADP+ <=> Sorbose 1-phosphate + NADPH + H+ (R03234, EC 1.1.1.-)
* 7,8-Dihydro-7,8-dihydroxykynurenate + NAD+ <=> 7,8-Dihydroxykynurenate + NADH + H+ (R03251, EC 1.3.1.18)
* (-)-trans-Isopiperitenol + NAD+ <=> (-)-Isopiperitenone + NADH + H+ (R03261, EC 1.1.1.223)
* Corticosterone + 2 Reduced adrenal ferredoxin + Oxygen + 2 H+ <=> 18-Hydroxycorticosterone + 2 Oxidized adrenal ferredoxin + H2O (R03262, EC 1.14.15.4, 1.14.15.5)
* (2E,6E)-Farnesol + NADP+ <=> 2-trans,6-trans-Farnesal + NADPH + H+ (R03264, EC 1.1.1.216)
* S-Adenosylmethioninamine + 1,3-Diaminopropane <=> 5'-Methylthioadenosine + Norspermidine + H+ (R03271, EC 2.5.1.23)
* 2-Hydroxycyclohexan-1-one + NAD+ <=> Cyclohexane-1,2-dione + NADH + H+ (R03278, EC 1.1.1.174)
* trans-1,2-Cyclohexanediol + NAD+ <=> 2-Hydroxycyclohexan-1-one + NADH + H+ (R03279, EC 1.1.1.174)
* 2-Hydroxycyclohexan-1-one + Oxygen + NADPH + H+ <=> 6-Hydroxyhexan-6-olide + NADP+ + H2O (R03281, EC 1.14.13.66)
* 4-Trimethylammoniobutanal + NAD+ + H2O <=> 4-Trimethylammoniobutanoate + NADH + H+ (R03283, EC 1.2.1.3, 1.2.1.47)
* Hydroxyproline + NAD+ <=> L-1-Pyrroline-3-hydroxy-5-carboxylate + NADH + H+ (R03291, EC 1.5.1.2)
* Hydroxyproline + NADP+ <=> L-1-Pyrroline-3-hydroxy-5-carboxylate + NADPH + H+ (R03293, EC 1.5.1.2)
* 3-Hydroxyphenylacetate + Oxygen + NADH + H+ <=> 3,4-Dihydroxyphenylacetate + NAD+ + H2O (R03299, EC 1.14.14.9)
* 3,4-Dihydroxyphenylacetaldehyde + NAD+ + H2O <=> 3,4-Dihydroxyphenylacetate + NADH + H+ (R03300, EC 1.2.1.29, 1.2.1.39)
* 3,4-Dihydroxyphenylacetaldehyde + NADP+ + H2O <=> 3,4-Dihydroxyphenylacetate + NADPH + H+ (R03302, EC 1.2.1.5)
* 4-Chlorophenylacetate + Oxygen + NADH + H+ <=> 3,4-Dihydroxyphenylacetate + Hydrochloric acid + NAD+ (R03306, EC 1.14.12.9)
* L-Glutamate 5-semialdehyde + Orthophosphate + NADP+ <=> L-Glutamyl 5-phosphate + NADPH + H+ (R03313, EC 1.2.1.41)
* UDP-N-acetyl-D-mannosamine + 2 NAD+ + H2O <=> UDP-N-acetyl-D-mannosaminouronate + 2 NADH + 2 H+ (R03317, EC 1.1.1.336)
* Vermelone + NADP+ <=> 1,3,8-Naphthalenertriol + NADPH + H+ (R03322, EC 1.1.1.252)
* 17alpha,20alpha-Dihydroxypregn-4-en-3-one + NADP+ <=> 17alpha-Hydroxyprogesterone + NADPH + H+ (R03325, EC 1.1.1.149)
* 17alpha-Hydroxypregnenolone + NAD+ <=> 17alpha-Hydroxyprogesterone + NADH + H+ (R03327, EC 1.1.1.145, 5.3.3.1)
* 17alpha-Hydroxyprogesterone + 2 Reduced ferredoxin + Oxygen + 2 H+ <=> 21-Deoxycortisol + 2 Oxidized ferredoxin + H2O (R03329, EC 1.14.15.4)
* (R)-3-(4-Hydroxyphenyl)lactate + NAD+ <=> 3-(4-Hydroxyphenyl)pyruvate + NADH + H+ (R03337, EC 1.1.1.110, 1.1.1.237)
* (R)-3-(4-Hydroxyphenyl)lactate + NADP+ <=> 3-(4-Hydroxyphenyl)pyruvate + NADPH + H+ (R03339, EC 1.1.1.237)
* N,N-Dimethylaniline + Oxygen + NADPH + H+ <=> N,N-Dimethylaniline N-oxide + NADP+ + H2O (R03344, EC 1.14.13.8)
* (3S,5S)-3,5-Diaminohexanoate + H2O + NAD+ <=> (S)-5-Amino-3-oxohexanoic acid + Ammonia + NADH + H+ (R03349, EC 1.4.1.11)
* 1-Palmitoylglycerol 3-phosphate + NADP+ <=> Palmitoylglycerone phosphate + NADPH + H+ (R03357, EC 1.1.1.101)
* 3-(2-Hydroxyphenyl)propanoate + Oxygen + NADH + H+ <=> 3-(2,3-Dihydroxyphenyl)propanoate + NAD+ + H2O (R03369, EC 1.14.13.4)
* Octadecanoyl-[acyl-carrier protein] + 2 Reduced ferredoxin + Oxygen + 2 H+ <=> Oleoyl-[acyl-carrier protein] + 2 Oxidized ferredoxin + 2 H2O (R03370, EC 1.14.19.2)
* (R)-3-(3,4-Dihydroxyphenyl)lactate + NAD+ <=> 3-(3,4-Dihydroxyphenyl)pyruvate + NADH + H+ (R03373, EC 1.1.1.237)
* (S)-Methylmalonate semialdehyde + CoA + NAD+ <=> (R)-Methylmalonyl-CoA + NADH + H+ (R03381, EC 1.2.1.-)
* 3-Hydroxy-2-methylpyridine-5-carboxylate + Oxygen + NADH + H+ <=> 2-(Acetamidomethylene)succinate + NAD+ (R03385, EC 1.14.13.242)
* 3-Hydroxy-2-methylpyridine-5-carboxylate + Oxygen + NADPH + H+ <=> 2-(Acetamidomethylene)succinate + NADP+ (R03386, EC 1.14.13.242)
* 5,6,7,8-Tetrahydromethanopterin + NADP+ <=> 7,8-Dihydromethanopterin + H+ + NADPH (R03388, EC 1.5.1.47)
* CDP-4-dehydro-3,6-dideoxy-D-glucose + NAD+ + H2O <=> CDP-4-dehydro-6-deoxy-D-glucose + NADH + H+ (R03391, EC 1.17.1.1)
* CDP-4-dehydro-3,6-dideoxy-D-glucose + NADP+ + H2O <=> CDP-4-dehydro-6-deoxy-D-glucose + NADPH + H+ (R03392, EC 1.17.1.1)
* GDP-6-deoxy-D-talose + NAD+ <=> GDP-4-dehydro-6-deoxy-D-mannose + NADH + H+ (R03396, EC 1.1.1.135, 1.1.1.187)
* GDP-6-deoxy-D-mannose + NAD+ <=> GDP-4-dehydro-6-deoxy-D-mannose + NADH + H+ (R03397, EC 1.1.1.187, 1.1.1.281)
* GDP-6-deoxy-D-talose + NADP+ <=> GDP-4-dehydro-6-deoxy-D-mannose + NADPH + H+ (R03398, EC 1.1.1.135, 1.1.1.187)
* GDP-6-deoxy-D-mannose + NADP+ <=> GDP-4-dehydro-6-deoxy-D-mannose + NADPH + H+ (R03399, EC 1.1.1.187, 1.1.1.281)
* (9S,13S,15Z)-12-Oxo-10,11-dihydrophyto-15-enoate + NADP+ <=> (9S,13S,15Z)-12-Oxophyto-10,15-dienoate + NADPH + H+ (R03401, EC 1.3.1.42)
* Androstenediol + NAD+ <=> Dehydroepiandrosterone + NADH + H+ (R03406, EC 1.1.1.51)
* Androstenediol + NADP+ <=> Dehydroepiandrosterone + NADPH + H+ (R03407, EC 1.1.1.51)
* Dehydroepiandrosterone + H+ + Oxygen + NADPH <=> 16alpha-Hydroxydehydroepiandrosterone + NADP+ + H2O (R03408, EC 1.14.14.1, 1.14.14.-)
* 3-(3,5-Diiodo-4-hydroxyphenyl)lactate + NAD+ <=> 3,5-Diiodo-4-hydroxyphenylpyruvate + NADH + H+ (R03431, EC 1.1.1.37)
* 4-Hydroxy-2-quinolinecarboxylic acid + Oxygen + NADH + H+ <=> 7,8-Dihydro-7,8-dihydroxykynurenate + NAD+ (R03439, EC 1.14.99.2)
* 4-Hydroxy-2-quinolinecarboxylic acid + Oxygen + NADPH + H+ <=> 7,8-Dihydro-7,8-dihydroxykynurenate + NADP+ (R03440, EC 1.14.99.2)
* N-Acetyl-L-glutamate 5-semialdehyde + Orthophosphate + NADP+ <=> N-Acetyl-L-glutamate 5-phosphate + NADPH + H+ (R03443, EC 1.2.1.38)
* 5-Amino-6-(5'-phospho-D-ribitylamino)uracil + NADP+ <=> 5-Amino-6-(5'-phosphoribosylamino)uracil + NADPH + H+ (R03458, EC 1.1.1.193)
* 2,6-Dioxo-6-phenylhexanoate + NADP+ <=> 2-Hydroxy-6-oxo-6-phenylhexa-2,4-dienoate + NADPH + H+ (R03463, EC 1.3.1.40)
* 5,10-Methenyltetrahydromethanopterin + H2O <=> 5-Formyl-5,6,7,8-tetrahydromethanopterin + H+ (R03464, EC 3.5.4.27)
* 1-Acyl-2-oleoyl-sn-glycero-3-phosphocholine + NAD+ <=> 1-Acyl-2-linoleoyl-sn-glycero-3-phosphocholine + NADH + H+ (R03475)
* 1-Acyl-2-oleoyl-sn-glycero-3-phosphocholine + Oxygen + NADH + H+ <=> 1-Acyl-2-[(S)-12-hydroxyoleoyl]-sn-glycero-3-phosphocholine + NAD+ + H2O (R03476)
* 3alpha,7alpha,12beta-Trihydroxy-5beta-cholanate + NADP+ <=> 3alpha,7alpha-Dihydroxy-12-oxo-5beta-cholanate + NADPH + H+ (R03495, EC 1.1.1.238)
* 5-O-Methyl-myo-inositol + NAD+ <=> 2D-5-O-Methyl-2,3,5/4,6-pentahydroxycyclohexanone + NADH + H+ (R03497, EC 1.1.1.143)
* D-Pinitol + NADP+ <=> 2D-5-O-Methyl-2,3,5/4,6-pentahydroxycyclohexanone + NADPH + H+ (R03498, EC 1.1.1.142)
* 3alpha,7alpha,12alpha-Trihydroxy-5beta-cholestan-26-al + NAD+ + H2O <=> 3alpha,7alpha,12alpha-Trihydroxy-5beta-cholestanoate + NADH + H+ (R03506)
* 3alpha,7alpha,12alpha,26-Tetrahydroxy-5beta-cholestane + Oxygen + 2 H+ + 2 Reduced adrenal ferredoxin <=> 3alpha,7alpha,12alpha-Trihydroxy-5beta-cholestan-26-al + 2 H2O + 2 Oxidized adrenal ferredoxin (R03507, EC 1.14.15.15)
* Prostaglandin I2 + NADP+ <=> (5Z,13E)-6,9alpha-Epoxy-11alpha-hydroxy-15-oxoprosta-5,13-dienoate + NADPH + H+ (R03520, EC 1.1.1.231)
* Bromochloromethane + H2O <=> Formaldehyde + Bromide + Cl- + 2 H+ (R03523, EC 3.8.1.5)
* Alkylmercury + H+ <=> Alkane + Mercury(2+) (R03529, EC 4.99.1.2)
* Benzene + Oxygen + NADH + H+ <=> cis-1,2-Dihydrobenzene-1,2-diol + NAD+ (R03543, EC 1.14.12.3)
* Butanal + NADH + H+ <=> 1-Butanol + NAD+ (R03544, EC 1.1.1.-)
* Butanal + NADPH + H+ <=> 1-Butanol + NADP+ (R03545, EC 1.1.1.-)
* Cyanate + H+ + HCO3- <=> CO2 + Carbamate (R03546, EC 4.2.1.104)
* Secondary alcohol + NADP+ <=> Ketone + NADPH + H+ (R03557, EC 1.1.1.184)
* Toluene + Oxygen + NADH + H+ <=> Toluene-cis-dihydrodiol + NAD+ (R03559, EC 1.14.12.11)
